Pathway figure: ROS and low-molecular-weight hyaluronic acid (LMWHA) involvement in both priming and activation of the NLRP3 inflammasome
Paper: NLRP3 Inflammasome and Allergic Contact Dermatitis: A Connection to Demystify. Ana Isabel Sebastião, et al. Pharmaceutics. 2020 Sep;12(9):867. PMC7560080, F3
Text mining of the figure suggests these Homo sapiens genes: TLR2, CD44, MYD88, NLRP3

Caption: ROS and low-molecular-weight hyaluronic acid (LMWHA) involvement in both priming and activation of the NLRP3 inflammasome. ROS are rapidly produced in the skin following contact sensitizer treatment. ROS are responsible for triggering several intracellular cascades as well as promoting HA degradation. High-molecular-weight HA (HMWHA) is degraded into LMWHA, which is recognized by TLR2 and TLR4. Both TLR2- and TLR4- mediated signaling, as well as ROS, activate the NF-κB pathway, leading to IL1β, IL18 and NLRP3 transcription. Some allergens also induce mtROS production which leads to K+ efflux and NLRP3 inflammasome activation. LMWHA can activate NLRP3 inflammasome through CD44 (expressed on the surface of macrophages). CD44-LMWHA complex is further internalized and degraded by endosomes/lysosomes and the released oligosaccharides induce NLRP3 inflammasome activation. CD44, cluster of differentiation 44. Created with BioRender.com.
